# References for The Mycobacterial 4 TMS Phage Holin (MP4 Holin) Family (TC 1.E.40)

Catalao MJ., Gil F., Moniz-Pereira J., Sao-Jose C. and Pimentel M. (2013). Diversity in bacterial lysis systems: bacteriophages show the way. FEMS Microbiol Rev. 37(4):554-71.
Meng, L.H., F. Ke, Q.Y. Zhang, and Z. Zhao. (2022). Functional Analysis of the Endopeptidase and Holin From Cyanophage PaV-LD. Front Microbiol 13: 849492.
Palmer, M., B.P. Hedlund, S. Roux, P.K. Tsourkas, R.K. Doss, C. Stamereilers, A. Mehta, J.A. Dodsworth, M. Lodes, S. Monsma, T. Glavina Del Rio, T.W. Schoenfeld, E.A. Eloe-Fadrosh, and D.A. Mead. (2020). Diversity and Distribution of a Novel Genus of Hyperthermophilic Viruses Encoding a Proof-Reading Family-A DNA Polymerase. Front Microbiol 11: 583361.